Published model mus_musculus: Styrene degradation
Organism: an organism that the file does not name
1 reaction.
The model file names no subsystems; reactions are grouped by the subsystem or pathway that their identifiers have in BiGG, VMH, KEGG or MetaCyc, so a group may be only a fragment of its pathway.

1. rxn03717 (R05417)
   NADH + Oxygen + H+ + Styrene → Styrene cis-glycol  (cytosol)